MNXR95648: Aminoimidazole riboside transport via diffusion extracellular to periplasm

Reaction: Aminoimidazole-riboside [side 1] = Aminoimidazole-riboside [side 2]
Mass and charge balanced. Transport between compartments.

The same reaction in each source database:
- BiGG AIRStex (Aminoimidazole riboside transport via diffusion extracellular to periplasm): Aminoimidazole-riboside [periplasm] = Aminoimidazole-riboside [extracellular]
- BiGG AIRStpp (Aminoimidazole riboside facilitated transport periplasm): Aminoimidazole-riboside [cytosol] = Aminoimidazole-riboside [periplasm]
- BiGG EX_airs_e (Aminoimidazole riboside exchange): Aminoimidazole-riboside [model boundary] = Aminoimidazole-riboside [extracellular]
